# plsX (Phosphate acyltransferase, Q8DRN3), Streptococcus pneumoniae R6

Lipid metabolism enzyme curated in SwissLipids (SLP:000001797). Curated reactions: 1.

- 1 phosphate + 1 hexadecanoyl-[ACP] => 1 holo-[ACP] + 1 hexadecanoyl phosphate [RHEA:54965]